A compound

Properties
Formula: C7H7FO4
Exact mass: 174.0328
Mol weight: 174.13

Reactions
3-Fluorobenzoate + NADH + Oxygen + H+ <=> this compound + NAD+ (R08108, EC 1.14.12.10)
this compound + NAD+ <=> 3-Fluorocatechol + NADH + CO2 + H+ (R08111, EC 1.3.1.25)

Pathways
Fluorobenzoate degradation (map00364)
Microbial metabolism in diverse environments (map01120)

The compound described above: 3-Fluorocyclohexadiene-cis,cis-1,2-diol-1-carboxylate
KEGG compound C16478

Cross-references
PubChem: 47205774
ChEBI: 80520
J-GLOBAL: J2.802.674I
